Organisms with evidence: Nocardia uniformis subsp. tsuyamanensis, Actinosynnema mirum
Source: MetaCyc
The source copy stores no step order; order and directions below are inferred from shared metabolites.

Reactions in order:
1. 3 L-(4-hydroxyphenyl)glycine + L-arginine + L-serine + 5 ATP + H2O => L-4-hydroxyphenylglycine-L-arginyl-D-4-hydroxyphenylglycine-L-seryl-L 4-hydroxyphenylglycine + 5 AMP + 5 diphosphate + 5 H+ (EC 6.3.2.-)
   enzyme: L-pHPG-L-Arg-D-pHPG-LSer-L-pHPG synthetase [Nocardia uniformis], encoded by nocB (Q5J1Q6) + nocA (Q5J1Q7)
2. L-4-hydroxyphenylglycine-L-arginyl-D-4-hydroxyphenylglycine-L-seryl-L 4-hydroxyphenylglycine + H2O => D-4-hydroxyphenylglycine-L-seryl-L 4-hydroxyphenylglycine + L-4-hydroxyphenylglycine-L-arginine (EC 3.4.21.4)
   enzyme: trypsin [Actinosynnema mirum], encoded by Amir_5502 (C6WB29)
3. D-4-hydroxyphenylglycine-L-seryl-L 4-hydroxyphenylglycine => nocardicin G + H2O
   no enzyme is linked to this step in the database
4. S-adenosyl-L-methionine + nocardicin G => isonocardicin C + S-methyl-5'-thioadenosine + H+ (EC 2.5.1.38)
   enzyme: isonocardicin C synthase [Nocardia uniformis], encoded by nat (Q9RAH6)
5. isonocardicin C => nocardicin C (EC 5.1.1.14)
   enzyme: nocardicin C C-9'-epimerase [Nocardia uniformis], encoded by nocJ (Q5J1R2); cofactors: pyridoxal 5'-phosphate
6. nocardicin C + 2 oxygen + 4 reduced ferredoxin [iron-sulfur] cluster + 3 H+ => nocardicin A + 3 H2O + 4 oxidized ferredoxin [iron-sulfur] cluster (EC 1.14.15.M5)
   enzyme: nocardicin C N-oxygenase [Nocardia uniformis], encoded by nocL (Q5J1R4)

Genes (6): nocB, nocA, Amir_5502, nat, nocJ, nocL

The pathway described above is: nocardicin A biosynthesis

Identifier: PWY-7797
Pathway class: Antibiotic Biosynthesis
Expected taxonomic range: Bacteria
